Text mining of the figure suggests these Homo sapiens genes: GJA1

Caption: The life cycle of connexin43 (Cx43). Cx43 synthesis is regulated by several transcriptional factors (Sp1, activator protein 1 complex, cyclic AMP, and the Wnt pathway) and epigenetic processes (histone modifications, DNA methylation, and microRNA species). Synthesized six Cx43 fold oligomerise to form a connexon in the endoplasmic reticulum (ER) and trans-Golgi network. Trafficked connexons to the plasma membrane become hemichannels as functional connexons, and dock with connexons on neighbouring cells to form gap-junctions. The trafficking process of connexons is regulated by various signalling systems, including phosphorylation, acetylation, nitrosylation, sumoylation, and ubiquitination. CLZ likely activates connexon trafficking via enhanced ubiquitylation via the phosphorylation of protein kinase B (pPKB). Both hemichannels and gap-junctions are low open probabilities during the resting stage; however, the elevation of extracellular potassium ions, the removal of extracellular calcium ions, or the depolarization activation of the hemichannel/gap-junction leading to the persistent opening of Cx43 containing channels. The internalisation of the gap-junction generates the connexosome (also known as an annular gap-junction). The connexosome is degraded by autophagy via the formation of an autophagosome or endocytic pathway. The Cx43 turn-over is very fast in the brain, and the half-life is several hours.
Paper: A Working Hypothesis Regarding Identical Pathomechanisms between Clinical Efficacy and Adverse Reaction of Clozapine via the Activation of Connexin43. Motohiro Okada, et al. Int J Mol Sci. 2020 Oct;21(19):7019. PMC7583770, F2
Pathway figure: Life cycle of connexin43 (Cx43)
